Pathway figure: Dexmedetomidine inhibits abnormal muscle hypertrophy of myofascial trigger points via TNFA/ NFKB signaling pathway in rats
Paper: Dexmedetomidine inhibits abnormal muscle hypertrophy of myofascial trigger points via TNF-α/ NF-κB signaling pathway in rats. Mingjian Liu, et al. Front Pharmacol. 2022;13:1031804. PMC9669483, F8
Candidate Homo sapiens genes, from OCR of the figure and alias matching: TNF, RELA, SYT1, GORASP1, WNK1, NFKB1, MYLK, MYLK2, MYLK3, MEF2C, MYOC

Caption: The proposed role of MEF2C in the inflammatory pathogenesis of MTrPs.
